Relations of Homo sapiens MKRN3 in Comparative Toxicogenomics Database, through Pathway Commons
Gene-to-gene relations here were derived automatically, often by joining two papers through a shared chemical. They need not mean that one gene acts on the other.

MKRN3 is affected by CGP 52608 [PMID 28238834]; benzo[a]pyrene [PMID 27901495]; butanal [PMID 26079696]; disodium selenite [PMID 18175754]; thimerosal [PMID 27188386]; urethane [PMID 28818685].
MKRN3 is in a complex with RORA.